Impaired inguinoscrotal testicular descent phase
Key event 1615, AOP-Wiki

Level of organisation: Organ
Organ: gonad
Component: process animal organ development (GO:0048513), object gonad (UBERON:0000991), action abnormal
Upstream events: Decrease, androgen receptor activation; Decreased, Insulin-like peptide 3 (INSL3)
Downstream events: Malformation, cryptorchidism - maldescended testis
Taxa (evidence): mammals (moderate)
Life stages: During development and at adulthood (moderate)
Sex: Male (high)

Part of:
- Inhibition of 17α-hydrolase/C 10,20-lyase (Cyp17A1) activity leads to birth reproductive defects (cryptorchidism) in male (mammals) (AOP 288, as key event)
- Decreased Insulin-like peptide 3 (INSL3) leads to Malformation, cryptorchidism - maldescended testis (AOP 528, as key event)

How it works:
Testis descent is based on a two-phase process: the transabdominal phase (INSL3-mediated) and the inguinoscrotal phase (Androgen-dependent). The transabdominal phase takes place in the first months of pregnancy, between 10 and 15 weeks. In humans, the inguinoscrotal phase occurs later in the fetus development, about 25-35 weeks of gestation. During this second phase, the testis is supposed to get into the scrotum. A defect in the inguinoscrotal phase results in a dysfunction in testis migration: the testis is stuck in the abdominal part of the body.1
Any impairment in testis migration, either through the transabdominal phase or the inguinoscrotal phase, will directly result in the absence of one or both testes from the scrotum.

How it is measured or detected:
Issues during development can be detected by histological exam, with physical manifestation of abnormal development visible in mature individuals.

Taxonomic applicability:
Life Stage: Problems first can be observed during development, with adverse outcome manifesting in mature individuals.
Sex: Applies to males.
Taxonomic: Appears to be present broadly in mammals, with most representative studies in mammals (humans, lab mice, lab rats). Restricted to organisms with descended testes.

References:
1 Hutson J.M., Li R., Southwell B.R., Newgreen D., and Cousinery M. (2015) Regulation of testicular descent. Pediatric Surgery International, 31(4): 317-325 https://doi.org/10.1007/s00383-015-3673-4
NOTE: Italics indicate edits from John Frisch